Signalling family: NCAM signalling
Organism: Mus musculus
Source: CellChatDB v2

Ligand -> receptor pairs (+ joins subunits):
Ncam1 -> Fgfr1 (cell-cell contact; PMID 12791257)
Ncam1 -> Ncam1 (cell-cell contact; KEGG: mmu04514)
Ncam1 -> Ncam2 (cell-cell contact; KEGG: mmu04514)
Ncam1 -> L1cam (cell-cell contact; KEGG: mmu04514)
Ncam2 -> L1cam (cell-cell contact; KEGG: mmu04514)

Ligand-side genes: Ncam1 (Neural cell adhesion molecule 1); Ncam2 (Neural cell adhesion molecule 2)
Receptor genes: Fgfr1 (Fibroblast growth factor receptor 1); L1cam (Neural cell adhesion molecule L1); Ncam1 (Neural cell adhesion molecule 1); Ncam2 (Neural cell adhesion molecule 2)